# SCO4072 regulon

Organism: Streptomyces coelicolor A3(2)
Source: Abasy Atlas

Targets (4):
- SCO4075, ABC transport protein, ATP-binding subunit: weak evidence
- SCO4074, integral membrane protein: weak evidence
- SCO4073, sensor kinase: weak evidence
- SCO4072, LuxR family two component system response regulator: weak evidence
